# hsa-miR-4419b

Organism: Mus musculus
Source: miRTarBase
Content: experimentally tested microRNA to target interactions; genes are those of the organism named

Weak evidence from HITS-CLIP聽, PMID 24038734 (3):
Cd99, Tnfrsf10b, Lmtk2
